myo-inositol 1,3,4,5,6-pentakisphosphate(10-) (Homo sapiens): relations recorded in Recon X
Pathway Commons derived these pairs by rule from the database's reactions. Any PMIDs belong to those reactions, and may not test the pair.

myo-inositol 1,3,4,5,6-pentakisphosphate(10-) is produced from 1D-myo-inositol 1,3,4,5-tetrakisphosphate(8-) [PMID 2906139, 12027805, 12223481, 16293229]; 1D-myo-inositol 1,4,5,6-tetrakisphosphate(8-) [PMID 2906139, 12027805, 12223481]; 1D-myo-inositol 3,4,5,6-tetrakisphosphate(8-) [PMID 2906139, 8662638, 11042108, 17616525, 18272466]; myo-inositol 1,3,4,6-tetrakisphosphate(8-) [PMID 2906139, 12027805, 12223481, 16293229]; myo-inositol hexakisphosphate(12-) [PMID 11502751].
myo-inositol 1,3,4,5,6-pentakisphosphate(10-) is used to produce myo-inositol hexakisphosphate(12-) [PMID 2906139, 12084730, 17702752, 17705785].